EC 6.3.3.6: carbapenam-3-carboxylate synthase (BRENDA)
Reaction: ATP + (2S,5S)-5-carboxymethylproline = AMP + diphosphate + (3S,5S)-carbapenam 3-carboxylate
Class: Ligases > Forming carbon-nitrogen bonds > Cyclo-ligases
Synonyms: CarA, carbapenam 3-carboxylate synthase, carbapenam synthetase, CPS
BRENDA pathways: (5R)-carbapenem carboxylate biosynthesis
MetaCyc pathways: (5R)-carbapenem carboxylate biosynthesis

Gerratana, B.; Stapon, A.; Townsend, C.A. Inhibition and alternate substrate studies on the mechanism of carbapenam synthetase from Erwinia carotovora (2003), Biochemistry, 42, 7836-7847.
Organisms: Pectobacterium carotovorum
Protein: carA (Q9XB61)
Natural substrates and products: ATP + (2S,5S)-5-carboxymethylproline -> AMP + diphosphate + (3S,5S)-carbapenam 3-carboxylate (the enzyme is involved in the biosynthesis of the carbapenem beta-lactam antibiotic (5R)-carbapen-2-em-3-carboxylate)
Substrates and products: ATP + (2R,5R)-5-carboxymethylproline -> ? (low activity, kcat/Km is 2% compared to the value for (2S,5S)-5-carboxymethylproline); ATP + (2S,5R)-5-carboxymethylproline -> ? (low activity, kcat/Km is 2% compared to the value for (2S,5S)-5-carboxymethylproline); ATP + (2S,5S)-5-carboxymethylproline -> AMP + diphosphate + (3S,5S)-carbapenam 3-carboxylate (the kinetic mechanism is bi-ter where ATP is the first substrate to bind followed by (2S,5S)-5-carboxymethyl proline and diphosphate is the last product released. Low activity with (2S,5R)-5-carboxymethylproline or (2R,5R)-5-carboxymethylproline)
Inhibitors (-): (3S,5S)-carbapenam 3-carboxylate; AMP (uncompetitive inhibition versus both substrates); diphosphate (the competitive inhibition exhibited by diphosphate versus ATP allows the assignment of diphosphate as the last product released); L-proline (the uncompetitive nature of the inhibition of the dead-end inhibitor, L-proline, versus ATP is consistent with a mechanism with ordered substrate binding where ATP binds first followed by (2S,5S)-carboxymethylproline)
Ki: 0.005 mM for diphosphate (pH 7.8, 22°C, variable substrate: (2S,5R)-carboxymethylproline, Ki(slope)); 0.012 mM for diphosphate (pH 7.8, 22°C, variable substrate: ATP, Ki(slope)); 0.019 mM for diphosphate (pH 7.8, 22°C, variable substrate: (2S,5R)-carboxymethylproline, Ki(intercept)); 0.17 mM for AMP (pH 7.8, 22°C, variable substrate: ATP, Ki(intercept)); 0.28 mM for AMP (pH 7.8, 22°C, variable substrate: (2S,5R)-carboxymethylproline, Ki(intercept)); 1.1 mM for (3S,5S)-carbapenam 3-carboxylate (pH 7.8, 22°C, variable substrate: (2S,5R)-carboxymethylproline, Ki(intercept)); 1.3 mM for (3S,5S)-carbapenam 3-carboxylate (pH 7.8, 22°C, variable substrate: (2S,5R)-carboxymethylproline, Ki(slope)); 1.3 mM for (3S,5S)-carbapenam 3-carboxylate (pH 7.8, 22°C, variable substrate: ATP, Ki(slope)); 90 mM for L-proline (pH 7.8, 22°C, variable substrate: (2S,5R)-carboxymethylproline, Ki(slope)); 207 mM for L-proline (pH 7.8, 22°C, variable substrate: ATP, Ki(intercept))
KM: 0.11 mM for ATP (pH 7.8, 22°C); 0.23 mM for (2S,5S)-5-carboxymethylproline (pH 7.8, 22°C); 4.6 mM for (2R,5R)-5-carboxymethylproline (pH 7.8, 22°C); 7 mM for (2S,5R)-5-carboxymethylproline (pH 7.8, 22°C)
kcat: 0.122 s-1 for (2R,5R)-5-carboxymethylproline (pH 7.8, 22°C); 0.2 s-1 for (2S,5R)-5-carboxymethylproline (pH 7.8, 22°C); 0.28 s-1 for ATP (pH 7.8, 22°C); 0.28 s-1 for (2S,5S)-5-carboxymethylproline (pH 7.8, 22°C)
kcat/KM: 0.026 mM-1 s-1 for (2R,5R)-5-carboxymethylproline (pH 7.8, 22°C); 0.027 mM-1 s-1 for (2S,5R)-5-carboxymethylproline (pH 7.8, 22°C); 1.2 mM-1 s-1 for (2S,5S)-5-carboxymethylproline (pH 7.8, 22°C); 2.5 mM-1 s-1 for ATP (pH 7.8, 22°C)
Function: physiological function (the enzyme is involved in the biosynthesis of the carbapenem beta-lactam antibiotic (5R)-carbapen-2-em-3-carboxylate)
Subunits: homodimer (2 * 56000, calculated from sequence)
Molecular weight: 56000 Da (2 * 56000, calculated from sequence); 119000 Da (native PAGE)
pH optimum: 7.8 (assay at)
Temperature optimum: 22 °C (assay at)
Cloning: overexpression of the plasmid pET24a/carA transformed in Escherichia coli BL21(DE3) cells
Names used: CarA; carbapenam 3-carboxylate synthase

Arnett, S.O.; Gerratana, B.; Townsend, C.A. Rate-limiting steps and role of active site Lys443 in the mechanism of carbapenam synthetase (2007), Biochemistry, 46, 9337-9345.
Organisms: Pectobacterium carotovorum
Substrates and products: ATP + (2S,5S)-5-carboxymethylproline -> AMP + diphosphate + (3S,5S)-carbapenam 3-carboxylate (a mechanism is proposed where the rate-limiting step is beta-lactam ring formation coupled to a protein conformational change. The role of K443 throughout the reaction is undercored)
kcat: 0.36 s-1 for (2S,5S)-5-carboxymethylproline (pH 8.0, 25°, wild-type enzyme)
kcat/KM: 1.04 mM-1 s-1 for (2S,5S)-5-carboxymethylproline (pH 8.0, 25°, wild-type enzyme)
Variants: K443A (at pH 8.0, 6.33 and 9.33 the mutant enzyme shows no measurable activity); K443M (at pH 8.0, 6.33 and 9.33 the mutant enzyme shows no measurable activity)
pH optimum: 8 (assay at)
Temperature optimum: 25 °C (assay at)
Cloning: expression in Escherichia coli
Purification: wild-type, K443A and K443M mutant enzymes
Names used: CPS

Raber, M.L.; Arnett, S.O.; Townsend, C.A. A conserved tyrosyl-glutamyl catalytic dyad in evolutionarily linked enzymes: carbapenam synthetase and beta-lactam synthetase (2009), Biochemistry, 48, 4959-40971.
Organisms: Pectobacterium carotovorum
Substrates and products: ATP + (2S,5S)-5-carboxymethylproline -> AMP + diphosphate + (3S,5S)-carbapenam 3-carboxylate (catalytic Tyr-Glu dyad is demonstrated by site-directed mutagenesis and kinetic experiments that compare the wild-type enzymes to their respective mutant proteins using pHrate profiles, 32P-incorporation experiments, solvent isotope effects, proton inventory, and viscosity variation)
KM: 0.075 mM for (2S,5S)-5-carboxymethylproline (pH 8.0, 25°C, mutant enzyme E380Q); 0.27 mM for (2S,5S)-5-carboxymethylproline (pH 8.0, 25°C, mutant enzyme Y345F); 0.35 mM for (2S,5S)-5-carboxymethylproline (pH 8.0, 25°C, wild-type enzyme); 0.36 mM for (2S,5S)-5-carboxymethylproline (pH 8.0, 25°C, mutant enzyme E380D); 0.4 mM for (2S,5S)-5-carboxymethylproline (pH 8.0, 25°C, mutant enzyme Y345F/E380A); 0.49 mM for (2S,5S)-5-carboxymethylproline (pH 8.0, 25°C, mutant enzyme E380A); 0.49 mM for (2S,5S)-5-carboxymethylproline (pH 8.0, 25°C, mutant enzyme Y345F/E380D); 0.9 mM for (2S,5S)-5-carboxymethylproline (pH 8.0, 25°C, mutant enzyme Y345F/E380Q); 1.7 mM for (2S,5S)-5-carboxymethylproline (pH 8.0, 25°C, mutant enzyme Y345A)
kcat: 0.0051 s-1 for (2S,5S)-5-carboxymethylproline (pH 8.0, 25°C, mutant enzyme Y345F/E380A); 0.0059 s-1 for (2S,5S)-5-carboxymethylproline (pH 8.0, 25°C, mutant enzyme Y345F/E380D); 0.0067 s-1 for (2S,5S)-5-carboxymethylproline (pH 8.0, 25°C, mutant enzyme E380A); 0.011 s-1 for (2S,5S)-5-carboxymethylproline (pH 8.0, 25°C, mutant enzyme Y345A); 0.011 s-1 for (2S,5S)-5-carboxymethylproline (pH 8.0, 25°C, mutant enzyme Y345F/E380Q); 0.02 s-1 for (2S,5S)-5-carboxymethylproline (pH 8.0, 25°C, mutant enzyme E380Q); 0.17 s-1 for (2S,5S)-5-carboxymethylproline (pH 8.0, 25°C, mutant enzyme Y345F); 0.26 s-1 for (2S,5S)-5-carboxymethylproline (pH 8.0, 25°C, mutant enzyme E380D); 0.36 s-1 for (2S,5S)-5-carboxymethylproline (pH 8.0, 25°C, wild-type enzyme)
kcat/KM: 0.0063 mM-1 s-1 for (2S,5S)-5-carboxymethylproline (pH 8.0, 25°C, mutant enzyme Y345A); 0.011 mM-1 s-1 for (2S,5S)-5-carboxymethylproline (pH 8.0, 25°C, mutant enzyme Y345F/E380Q); 0.012 mM-1 s-1 for (2S,5S)-5-carboxymethylproline (pH 8.0, 25°C, mutant enzyme Y345F/E380A); 0.012 mM-1 s-1 for (2S,5S)-5-carboxymethylproline (pH 8.0, 25°C, mutant enzyme Y345F/E380D); 0.014 mM-1 s-1 for (2S,5S)-5-carboxymethylproline (pH 8.0, 25°C, mutant enzyme E380A); 0.27 mM-1 s-1 for (2S,5S)-5-carboxymethylproline (pH 8.0, 25°C, mutant enzyme E380Q); 0.63 mM-1 s-1 for (2S,5S)-5-carboxymethylproline (pH 8.0, 25°C, mutant enzyme Y345F); 0.72 mM-1 s-1 for (2S,5S)-5-carboxymethylproline (pH 8.0, 25°C, mutant enzyme E380D); 1.04 mM-1 s-1 for (2S,5S)-5-carboxymethylproline (pH 8.0, 25°C, wild-type enzyme)
Variants: E380A (kcat/Km is 74.3fold lower compared to wild-type value); E380D (retains a functional general base with a pKa of about 7.4 for kcat. The acidic region of the log (kcat/Km) versus pH profiles displays an ionizable group with a pKa of about 7.7. kcat/Km is 1.4fold lower compared to wild-type value); E380Q (variant displays a plateau in the acidic region. The acidic region of the log (kcat/Km) versus pH profiles becomes pH-independent for E380Q. kcat/Km is 3.8fold lower compared to wild-type value); Y345A (mutant exhibits a 5fold increase in Km of (2S,5S)-5-carboxymethylproline and a 165fold decrease in specificity constant compared to wild-type enzyme. kcat/Km is 165fold lower compared to wild-type value); Y345A/E380A (kcat/Km is 87fold lower compared to wild-type value); Y345F (pH-dependent kcat and kcat/Km plots retain the bell-shaped curve of wild-type CPS with similar pK values. kcat/Km is 1.7fold lower compared to wild-type value); Y345F/E380D (kcat/Km is 87fold lower compared to wild-type value); Y345F/E380Q (kcat/Km is 95fold lower compared to wild-type value)
Temperature optimum: 25 °C (assay at)
Names used: CPS

Miller, M.T.; Gerratana, B.; Stapon, A.; Townsend, C.A.; Rosenzweig, A.C. Crystal structure of carbapenam synthetase (CarA) (2003), J. Biol. Chem., 278, 40996-41002.
Organisms: Pectobacterium carotovorum
Protein: carA (Q9XB61)
Natural substrates and products: ATP + (2S,5S)-5-carboxymethylproline -> AMP + diphosphate + (3S,5S)-carbapenam 3-carboxylate (the enzyme catalyzes the formation of the beta-lactam ring in (5R)-carbapenem-3-carboxylic acid biosynthesis)
Metals and ions: Mg2+ (activity depends on)
Subunits: tetramer (4 * 55998, calculated from sequence, the four monomers form a tetramer with a hole in the center, crystallographic data)
Molecular weight: 55998 Da (4 * 55998, calculated from sequence, the four monomers form a tetramer with a hole in the center, crystallographic data); 235000 Da (gel filtration)
Crystal structure: sitting drop method, the crystal structures of apo-CarA and CarA complexed with the substrate (2S,5S)-5-carboxymethylproline, ATP analog alpha,beta-methyleneadenosine 5'-triphosphate, and a single Mg2+
Cloning: expression in Escherichia coli
Names used: CarA

Tahlan, K.; Jensen, S. Origins of the beta-lactam rings in natural products (2013), J. Antibiot., 66, 401-410.
Organisms: Pectobacterium carotovorum, Streptomyces cattleya
Protein: carA (Q9XB61) [Pectobacterium carotovorum]; Q83XP1 [Streptomyces cattleya]
Natural substrates and products: ATP + (2S,5S)-5-carboxymethylproline -> AMP + diphosphate + (3S,5S)-carbapenam 3-carboxylate [Pectobacterium carotovorum, Streptomyces cattleya]
Cofactors: ATP [Pectobacterium carotovorum, Streptomyces cattleya]
Names used: carbapenam synthetase [Pectobacterium carotovorum, Streptomyces cattleya]; CPS [Pectobacterium carotovorum, Streptomyces cattleya]

Hamed, R.; Henry, L.; Claridge, T.; Schofield, C. Stereoselective production of dimethyl-substituted carbapenams via engineered carbapenem biosynthesis enzymes (2017), ACS Catal., 7, 1279-1285 .
Organisms: Pectobacterium carotovorum
Substrates and products: ATP + (2S,6R)-2,6-dimethyl-t-carboxymethylproline -> AMP + diphosphate + (3S,5S,6R)-3,6-dimethylcabapenam-3-carboxylate; ATP + (2S,6S)-2,6-dimethyl-t-carboxymethylproline -> AMP + diphosphate + (2S,3S,5S,6S)-3,6-dimethylcabapenam-3-carboxylate; ATP + (3R,6R)-2,6-dimethyl-t-carboxymethylproline -> AMP + diphosphate + (2R,3S,5S,6R)-3,6-dimethylcabapenam-3-carboxylate; ATP + (3R,6S)-2,6-dimethyl-t-carboxymethylproline -> AMP + diphosphate + (2R,3S,5S,6S)-3,6-dimethylcabapenam-3-carboxylate; ATP + (3S,6R)-2,6-dimethyl-t-carboxymethylproline -> AMP + diphosphate + (2S,3S,5S,6R)-3,6-dimethylcabapenam-3-carboxylate
Application: synthesis (stereoselctive synthesis of dimethylsubstituted carbapenams using engineered 5-carboxymethylproline synthase and carbapenam-3-carboxylate synthase)
Names used: CarA